Reactions and enzymes of one metabolic pathway
- iodide peroxidase (EC 1.11.1.8) [Homo sapiens TPO; Mus musculus Tpo]: [thyroglobulin]-3-iodo-L-tyrosine + iodide + H2O2 = [thyroglobulin]-3,5-diiodo-L-tyrosine + 2 H2O
   note: natural substrates
   ids: BRENDA BR50223
- iodide peroxidase (EC 1.11.1.8) [Homo sapiens TPO; Mus musculus Tpo]: [thyroglobulin]-L-tyrosine + iodide + H2O2 = [thyroglobulin]-3-iodo-L-tyrosine + 2 H2O
   note: natural substrates
   ids: BRENDA BR50222
- iodide peroxidase (EC 1.11.1.8) [Homo sapiens TPO; Mus musculus Tpo]: 2 [thyroglobulin]-3,5-diiodo-L-tyrosine + H2O2 = [thyroglobulin]-L-thyroxine + [thyroglobulin]-aminoacrylate + 2 H2O
   note: thyroid peroxidase, TPO   following after R08521; natural substrates, protein
   ids: KEGG R08523; BRENDA BR50224
- iodide peroxidase (EC 1.11.1.8) [Homo sapiens TPO; Mus musculus Tpo]: [thyroglobulin]-3-iodo-L-tyrosine + [thyroglobulin]-3,5-diiodo-L-tyrosine + H2O2 = [thyroglobulin]-3,5,3'-triiodo-L-thyronine + [thyroglobulin]-aminoacrylate + 2 H2O
   note: thyroid peroxidase, TPO   following after R08520 and R08521; natural substrates, protein
   ids: KEGG R08522; BRENDA BR50225
Gene names in square brackets are Swiss-Prot proteins with that EC number.

Pathway: thyroid hormone biosynthesis (BRENDA pathway; reactions matched in BKMS-react)